# Il11ra2
Organism: Mus musculus
Protein name: Interleukin-11 receptor subunit alpha-2

Receptors in cell-cell communication lists:
Cd40 (Tumor necrosis factor receptor superfamily member 5): listed by LIANA mouse consensus